MNXR123673: reaction in the MetaNetX namespace

Reaction: a reduced two electron carrier + 4-oxo-4-(pyridin-3-yl)butanoate = gamma-Hydroxy-3-pyridinebutanoate + Acceptor
Not balanced or not checked.
Compounds:
- a reduced two electron carrier (MNXM36; metacycM:Donor-H2), H4*, charge 0, SMILES [H][*]([H])([H])[H]
- 4-oxo-4-(pyridin-3-yl)butanoate (MNXM97045; chebi:66942), C9H8NO3, charge -1, SMILES O=C([O-])CCC(=O)C1=CN=CC=C1
- gamma-Hydroxy-3-pyridinebutanoate (MNXM6881; chebi:82573), C9H11NO3, charge 0, SMILES O=C(O)CCC(O)C1=CN=CC=C1
- Acceptor (MNXM8975; keggC:C00028)
EC numbers: 1.1

The same reaction in each source database:
- MetaCyc RXN66-141: 4-hydroxy-4-(3-pyridyl)-butanoate + an oxidized electron carrier <= 4-oxo-4-(3-pyridyl)-butanoate + a reduced two electron carrier
- ModelSEED rxn43158: gamma-Hydroxy-3-pyridinebutanoate + Acceptor = 3-Succinoylpyridine + Donor-H2
